Toll-like receptor 9 (TLR9, UniProt Q9NR96)

Organism: Homo sapiens

Regulation:
CpG-DNA  activates (+) Toll-like receptor 9
Toll-like receptor 9 activates (+) MYD88,IRAK (myddosome)

Function:
Key component of innate and adaptive immunity. TLRs (Toll-like receptors) control host immune response against pathogens through recognition of molecular patterns specific of microorganisms. TLR9 is a nucleotide-sensing TLR which is activated by unmethylated cytidine-phosphate-guanosine (CpG) dinucleotides. Acts via MYD88 and TRAF6, leading to NF-kappa-B activation, cytokine secretion and the inflammatory response